microRNA: hsa-miR-7977
Species: Mus musculus
Database: miRTarBase
Content: experimentally tested microRNA to target interactions; genes are those of the organism named

Weak evidence from HITS-CLIP聽, PMID 24038734 (2):
Sectm1b, Slc35e2
